Glu-Glu (cpd01021) in ModelSEED biochemistry

formula C10H14N2O7, charge -2, mass 274.0; SMILES [NH3+][C@@H](CCC(=O)[O-])C(=O)N[C@@H](CCC(=O)[O-])C(=O)[O-]; InChIKey KOSRFJWDECSPRO-WDSKDSINSA-L

Synonyms: Glutamyl-glutamic acid; L-alpha-Glutamyl-L-glutamic acid; L-glutamyl-L-glutamate

KEGG C01425; MetaCyc CPD-13219

Formed in:
- H2O [inside] + ATP [inside] + Glu-Glu [outside] => ADP [inside] + Phosphate [inside] + H+ [inside] + Glu-Glu [inside] (rxn18642, EC 3.6.3.23)
Consumed in:
- H2O + Glu-Glu => 2 L-Glutamate (rxn18043, EC 3.4.13.7)